Complex: GNAI1-Gnb1-Gng2 complex
Species: Mammalia
Database: CORUM
Functions: G-protein coupled receptor signaling pathway
Purification: coimmunoprecipitation; x-ray crystallography
Reference: PMID 27498775

Subunits (3):
- GNAI1: Guanine nucleotide-binding protein G
- Gnb1: Guanine nucleotide-binding protein G
- GNG2: Guanine nucleotide-binding protein G
